A mathematical model (Homo sapiens)

Compartments: Spine (size 1e-15) GO:0043197

Species
- D: initial 4.98e-06; UniProt Q9UD71 PPP1R1B
- CDK5: initial 2e-07; UniProt Q03114 Cdk5
- D_CDK5: initial 0; UniProt Q03114 Cdk5; UniProt Q9UD71 PPP1R1B
- D75: initial 0; UniProt Q9UD71 PPP1R1B
- CK1: initial 1.66e-07; UniProt Q99PS2
- D_CK1: initial 0; UniProt Q99PS2; UniProt Q9UD71 PPP1R1B
- D137: initial 0; UniProt Q9UD71 PPP1R1B
- PKA: initial 0
- D_PKA: initial 0; UniProt Q9UD71 PPP1R1B
- D34: initial 0; UniProt Q9UD71 PPP1R1B
- D34_CDK5: initial 0; UniProt Q03114 Cdk5; UniProt Q9UD71 PPP1R1B
- D34_CK1: initial 0; UniProt Q99PS2; UniProt Q9UD71 PPP1R1B
- PP2B: initial 0
- D34_PP2B: initial 0; UniProt Q9UD71 PPP1R1B
- D34:75: symbol D34_75; initial 0; UniProt Q9UD71 PPP1R1B
- D34:137: symbol D34_137; initial 0; UniProt Q9UD71 PPP1R1B
- D75_CK1: symbol D75CK1; initial 0; UniProt Q99PS2; UniProt Q9UD71 PPP1R1B
- D75_PKA: initial 0; UniProt Q9UD71 PPP1R1B
- PP2A: initial 2e-07; InterPro IPR006186
- D75_PP2A: initial 0; UniProt Q9UD71 PPP1R1B; InterPro IPR006186
- PP2AP: initial 0; InterPro IPR006186
- D75_PP2AP: initial 0; UniProt Q9UD71 PPP1R1B; InterPro IPR006186
- D75:137: symbol D75_137; initial 0; UniProt Q9UD71 PPP1R1B
- D137_CDK5: initial 0; UniProt Q03114 Cdk5; UniProt Q9UD71 PPP1R1B
- D137_PKA: initial 0; UniProt Q9UD71 PPP1R1B
- D137_PP2C: initial 0; UniProt Q9UD71 PPP1R1B; InterPro IPR015655
- PP2C: initial 1.33e-07; InterPro IPR015655
- D34:75_CK1: symbol D34_75_CK1; initial 0; UniProt Q99PS2; UniProt Q9UD71 PPP1R1B
- D34:137_CDK5: symbol D34_137_CDK5; initial 0; UniProt Q03114 Cdk5; UniProt Q9UD71 PPP1R1B
- D34:75:137: symbol D34_75_137; initial 0; UniProt Q9UD71 PPP1R1B
- D75:137_PKA: symbol D75_137_PKA; initial 0; UniProt Q9UD71 PPP1R1B
- D34:75_PP2B: symbol D34_75_PP2B; initial 0; UniProt Q9UD71 PPP1R1B
- D34:137_PP2B: symbol D34_137_PP2B; initial 0; UniProt Q9UD71 PPP1R1B
- D34:75:137_PP2B: symbol D34_75_137_PP2B; initial 0; UniProt Q9UD71 PPP1R1B
- D34:75_PP2A: symbol D34_75_PP2A; initial 0; UniProt Q9UD71 PPP1R1B; InterPro IPR006186
- D75:137_PP2A: symbol D75_137_PP2A; initial 0; UniProt Q9UD71 PPP1R1B; InterPro IPR006186
- D34:75:137_PP2A: symbol D34_75_134_PP2A; initial 0; UniProt Q9UD71 PPP1R1B; InterPro IPR006186
- D34:75_PP2AP: symbol D34_75_PP2AP; initial 0; UniProt Q9UD71 PPP1R1B; InterPro IPR006186
- D75:137_PP2AP: symbol D75_137_PP2AP; initial 0; UniProt Q9UD71 PPP1R1B; InterPro IPR006186
- D34:75:137_PP2AP: symbol D34_75_137_PP2AP; initial 0; UniProt Q9UD71 PPP1R1B; InterPro IPR006186
- D34:137_PP2C: symbol D34_137_PP2C; initial 0; UniProt Q9UD71 PPP1R1B; InterPro IPR015655
- D75:137_PP2C: symbol D75_137_PP2C; initial 0; UniProt Q9UD71 PPP1R1B; InterPro IPR015655
- PDE: initial 2e-06; InterPro IPR000396
- PP2Binactive: initial 3.32e-07
- D34:75:137_PP2C: symbol D34_75_137_PP2C; initial 0; UniProt Q9UD71 PPP1R1B; InterPro IPR015655
- CK1P: initial 0; UniProt Q99PS2
- CK1P_PP2B: initial 0; UniProt Q99PS2
- PDE_PKA: initial 0
- PDEP: initial 0; InterPro IPR000396
- PP2A_PKA: initial 0; InterPro IPR006186
- Ca: initial 0; CHEBI:29108
- PP2BinactiveCa2: initial 0; CHEBI:29108
- R2C2: initial 6.64e-06; GO:0043234
- cAMP: initial 0; CHEBI:17489
- cAMP_R2C2: initial 0; GO:0043234; CHEBI:17489
- cAMP2_R2C2: initial 0; CHEBI:17489; GO:0043234
- cAMP3_R2C2: initial 0; CHEBI:17489; GO:0043234
- cAMP4_R2C2: initial 0; CHEBI:17489; GO:0043234
- cAMP4_R2C: initial 0; CHEBI:17489; GO:0043234
- cAMP4_R2: initial 0; GO:0043234; CHEBI:17489
- cAMP_PDE: initial 0; CHEBI:17489; InterPro IPR000396
- AMP: initial 0; CHEBI:16027
- cAMP_PDEP: initial 0; CHEBI:17489; InterPro IPR000396
- Empty: initial 0; fixed

Reactions
1. D_CDK5_binding: D + CDK5 => D_CDK5
   rate = Spine * kon1 * D * CDK5
   with kon1 = 5.6e+06
   GO:0019901
2. D_CDK5_unbinding: D_CDK5 => D + CDK5
   rate = Spine * D_CDK5 * koff1
   with koff1 = 12
3. DPhospho_by_CDK5_on_75: D_CDK5 => D75 + CDK5
   rate = Spine * D_CDK5 * kcat1
   with kcat1 = 3
   EC 2.7.11.22, GO:0004693
4. DCDK1_binding: D + CK1 => D_CK1
   rate = Spine * D * CK1 * kon2
   with kon2 = 4.4e+06
   GO:0019901
5. D_CDK1_unbinding: D_CK1 => D + CK1
   rate = Spine * koff2 * D_CK1
   with koff2 = 12
6. D_Phospho_by_CK1_on_137: D_CK1 => D137 + CK1
   rate = Spine * kcat2 * D_CK1
   with kcat2 = 3
   EC 2.7.11.1
7. D_PKA_binding: D + PKA => D_PKA
   rate = Spine * D * PKA * kon3
   with kon3 = 5.6e+06
   GO:0034236
8. D_PKA_unbinding: D_PKA => D + PKA
   rate = Spine * D_PKA * koff3
   with koff3 = 10.8
9. D_Phospho_by_PKA_on_34: D_PKA => D34 + PKA
   rate = Spine * D_PKA * kcat3
   with kcat3 = 2.7
   EC 2.7.11.11, GO:0004691
10. D34_CDK5_binding: D34 + CDK5 => D34_CDK5
   rate = Spine * D34 * CDK5 * kon4
   with kon4 = 5.6e+06
   GO:0019901
11. D34_CK1_binding: D34 + CK1 => D34_CK1
   rate = Spine * D34 * CK1 * kon5
   with kon5 = 4.4e+06
   GO:0019901
12. D34_PP2B_binding: D34 + PP2B => D34_PP2B
   rate = Spine * D34 * PP2B * kon6
   with kon6 = 1e+07
   GO:0030346
13. D34_CDK5_unbinding: D34_CDK5 => D34 + CDK5
   rate = Spine * D34_CDK5 * koff4
   with koff4 = 12
   GO:0019901
14. D34_Phospho_by_CDK5_on_75: D34_CDK5 => D34:75 + CDK5
   rate = Spine * D34_CDK5 * kcat4
   with kcat4 = 3
   EC 2.7.11.22, GO:0004693
15. D34_CK1_unbinding: D34_CK1 => D34 + CK1
   rate = Spine * D34_CK1 * koff5
   with koff5 = 12
16. D34_Phospho_by_CK1_on_137: D34_CK1 => D34:137 + CK1
   rate = Spine * D34_CK1 * kcat5
   with kcat5 = 3
   EC 2.7.11.1
17. D34_Dephospho_by_PP2B: D34_PP2B => D + PP2B
   rate = Spine * D34_PP2B * kcat6
   with kcat6 = 4
   EC 3.1.3.16, GO:0033192
18. D34_PP2B_unbinding: D34_PP2B => D34 + PP2B
   rate = Spine * D34_PP2B * koff6
   with koff6 = 16
19. D75_CK1_binding: D75 + CK1 => D75_CK1
   rate = Spine * D75 * CK1 * kon7
   with kon7 = 4.4e+06
   GO:0019901
20. D75_PKA_binding: D75 + PKA => D75_PKA
   rate = Spine * D75 * PKA * kon8
   with kon8 = 5.6e+06
   GO:0034236
21. D75_PP2A_binding: D75 + PP2A => D75_PP2A
   rate = Spine * D75 * PP2A * kon9
   with kon9 = 3.8e+06
   GO:0051721
22. D75_PP2AP_binding: D75 + PP2AP => D75_PP2AP
   rate = Spine * D75 * PP2AP * kon10
   with kon10 = 1.7e+07
   GO:0051721
23. D75_CK1_unbinding: D75_CK1 => D75 + CK1
   rate = Spine * D75CK1 * koff7
   with koff7 = 12
24. D75_Phospho_by_CK1_on_137: D75_CK1 => CK1 + D75:137
   rate = Spine * D75CK1 * kcat7
   with kcat7 = 3
   EC 2.7.11.1
25. D75_Phospho_by_PKA_on_34: D75_PKA => D34:75 + PKA
   rate = Spine * D75_PKA * kcat8
   with kcat8 = 0
   EC 2.7.11.11
26. D75_PKA_unbinding: D75_PKA => D75 + PKA
   rate = Spine * D75_PKA * koff8
   with koff8 = 10.8
27. D75_dephospho_by_PP2A: D75_PP2A => D + PP2A
   rate = Spine * D75_PP2A * kcat9
   with kcat9 = 10
   EC 3.1.3.16, GO:0004722
28. D75_PP2A_unbinding: D75_PP2A => D75 + PP2A
   rate = Spine * D75_PP2A * koff9
   with koff9 = 24
29. D75_dephospho_by_PP2AP: D75_PP2AP => D + PP2AP
   rate = Spine * D75_PP2AP * kcat10
   with kcat10 = 24
   EC 3.1.3.16, GO:0004722
30. D75_PP2AP_unbinding: D75_PP2AP => D75 + PP2AP
   rate = Spine * D75_PP2AP * koff10
   with koff10 = 40
31. D137_CDK5_binding: D137 + CDK5 => D137_CDK5
   rate = Spine * D137 * CDK5 * kon11
   with kon11 = 5.6e+06
   GO:0019901
32. D137_PKA_binding: D137 + PKA => D137_PKA
   rate = Spine * D137 * PKA * kon12
   with kon12 = 5.6e+06
   GO:0034236
33. D137_PP2C_binding: D137 + PP2C => D137_PP2C
   rate = Spine * D137 * PP2C * kon13
   with kon13 = 7.5e+06
   GO:0019903
34. D137_CDK5_unbinding: D137_CDK5 => D137 + CDK5
   rate = Spine * D137_CDK5 * koff11
   with koff11 = 12
35. D137_Phospho_by_CDK5_on_75: D137_CDK5 => D75:137 + CDK5
   rate = Spine * D137_CDK5 * kcat11
   with kcat11 = 3
   EC 2.7.11.22, GO:0004693
36. D137_PKA_unbinding: D137_PKA => D137 + PKA
   rate = Spine * D137_PKA * koff12
   with koff12 = 10.8
37. D137_phospho_by_PKA_on_34: D137_PKA => D34:137 + PKA
   rate = Spine * D137_PKA * kcat12
   with kcat12 = 2.7
   EC 2.7.11.11
38. D137_dephospho_by_PP2C: D137_PP2C => D + PP2C
   rate = Spine * D137_PP2C * kcat13
   with kcat13 = 3
   EC 3.1.3.16, GO:0004722
39. D137_PP2C_unbinding: D137_PP2C => D137 + PP2C
   rate = Spine * D137_PP2C * koff13
   with koff13 = 12
40. D34:75_CK1_binding: D34:75 + CK1 => D34:75_CK1
   rate = Spine * D34_75 * CK1 * kon14
   with kon14 = 4.4e+06
   GO:0019901
41. D34:137_CDK5_binding: D34:137 + CDK5 => D34:137_CDK5
   rate = Spine * D34_137 * CDK5 * kon18
   with kon18 = 5.6e+06
   GO:0019901
42. D34:137_CDK5_unbinding: D34:137_CDK5 => D34:137 + CDK5
   rate = Spine * D34_137_CDK5 * koff18
   with koff18 = 12
43. D34:75_CK1_unbinding: D34:75_CK1 => D34:75 + CK1
   rate = Spine * D34_75_CK1 * koff14
   with koff14 = 12
44. D34:75_phospho_by_CK1_on_137: D34:75_CK1 => D34:75:137 + CK1
   rate = Spine * D34_75_CK1 * kcat14
   with kcat14 = 3
   EC 2.7.11.1
45. D34:137_phospho_by_CDK5_on_75: D34:137_CDK5 => D34:75:137 + CDK5
   rate = Spine * D34_137_CDK5 * kcat18
   with kcat18 = 3
   EC 2.7.11.22, GO:0004693
46. D75:137_PKA_binding: D75:137 + PKA => D75:137_PKA
   rate = Spine * D75_137 * PKA * kon21
   with kon21 = 5.6e+06
   GO:0034236
47. D75:137_phospho_by_PKA_on_34: D75:137_PKA => D34:75:137 + PKA
   rate = Spine * D75_137_PKA * kcat21
   with kcat21 = 0
   EC 2.7.11.11
48. D75:137_PKA_unbinding: D75:137_PKA => D75:137 + PKA
   rate = Spine * D75_137_PKA * koff21
   with koff21 = 10.8
49. D34:75_PP2B_binding: D34:75 + PP2B => D34:75_PP2B
   rate = Spine * D34_75 * PP2B * kon17
   with kon17 = 1e+07
   GO:0030346
50. D34:75_PP2B_unbinding: D34:75_PP2B => D34:75 + PP2B
   rate = Spine * D34_75_PP2B * koff17
   with koff17 = 1600
51. D34:75_dephopsho_by_PP2B_on_34: D34:75_PP2B => D75 + PP2B
   rate = Spine * D34_75_PP2B * kcat17
   with kcat17 = 4
   EC 3.1.3.16, GO:0033192
52. D34:137_PP2B_binding: D34:137 + PP2B => D34:137_PP2B
   rate = Spine * D34_137 * PP2B * kon19
   with kon19 = 75000
   GO:0030346
53. D34:137_dephospho_by_PP2B_on_34: D34:137_PP2B => D137 + PP2B
   rate = Spine * D34_137_PP2B * kcat19
   with kcat19 = 0.03
   EC 3.1.3.16, GO:0033192
54. D34:137_PP2B_unbinding: D34:137_PP2B => D34:137 + PP2B
   rate = Spine * D34_137_PP2B * koff19
   with koff19 = 0.12
55. D34:75:137_PP2B_binding: D34:75:137 + PP2B => D34:75:137_PP2B
   rate = Spine * D34_75_137 * PP2B * kon27
   with kon27 = 75000
   GO:0030346
56. D34:75:137_PP2B_unbinding: D34:75:137_PP2B => D34:75:137 + PP2B
   rate = Spine * D34_75_137_PP2B * koff27
   with koff27 = 120
57. D34:75:137_dephospho_by_PP2B_on_34: D34:75:137_PP2B => D75:137 + PP2B
   rate = Spine * D34_75_137_PP2B * kcat27
   with kcat27 = 0.03
   EC 3.1.3.16, GO:0033192
58. D34:75_PP2A_binding: D34:75 + PP2A => D34:75_PP2A
   rate = Spine * D34_75 * PP2A * kon15
   with kon15 = 3.8e+06
   GO:0051721
59. D34:75_dephospho_by_PP2A_on_75: D34:75_PP2A => D34 + PP2A
   rate = Spine * D34_75_PP2A * kcat15
   with kcat15 = 10
   EC 3.1.3.16, GO:0004722
60. D34:75_PP2A_unbinding: D34:75_PP2A => D34:75 + PP2A
   rate = Spine * D34_75_PP2A * koff15
   with koff15 = 24
61. D75:137_PP2A_binding: D75:137 + PP2A => D75:137_PP2A
   rate = Spine * D75_137 * PP2A * kon22
   with kon22 = 3.8e+06
   GO:0051721
62. D75:137_dephospho_by_PP2A_on_75: D75:137_PP2A => D137 + PP2A
   rate = Spine * D75_137_PP2A * kcat22
   with kcat22 = 10
   EC 3.1.3.16, GO:0004722
63. D75:137_PP2A_unbinding: D75:137_PP2A => D75:137 + PP2A
   rate = Spine * D75_137_PP2A * koff22
   with koff22 = 24
64. D34:75:137_PP2A_binding: D34:75:137 + PP2A => D34:75:137_PP2A
   rate = Spine * D34_75_137 * PP2A * kon25
   with kon25 = 3.8e+06
   GO:0051721
65. D34:75:137_dephospho_by_PP2A_on_75: D34:75:137_PP2A => D34:137 + PP2A
   rate = Spine * D34_75_134_PP2A * kcat25
   with kcat25 = 10
   EC 3.1.3.16, GO:0004722
66. D34:75:137_PP2A_unbinding: D34:75:137_PP2A => D34:75:137 + PP2A
   rate = Spine * D34_75_134_PP2A * koff25
   with koff25 = 24
67. D34:75_PP2AP_binding: D34:75 + PP2AP => D34:75_PP2AP
   rate = Spine * D34_75 * PP2AP * kon16
   with kon16 = 1.7e+07
   GO:0051721
68. D34:75_dephospho_by_PP2AP_on_75: D34:75_PP2AP => D34 + PP2AP
   rate = Spine * D34_75_PP2AP * kcat16
   with kcat16 = 24
   EC 3.1.3.16, GO:0004722
69. D34:75_PP2AP_unbinding: D34:75_PP2AP => D34:75 + PP2AP
   rate = Spine * D34_75_PP2AP * koff16
   with koff16 = 40
70. D75:137_PP2AP_binding: D75:137 + PP2AP => D75:137_PP2AP
   rate = Spine * D75_137 * PP2AP * kon23
   with kon23 = 1.7e+07
   GO:0051721
71. D75:137_dephospho_by_PP2AP_on_75: D75:137_PP2AP => D137 + PP2AP
   rate = Spine * D75_137_PP2AP * kcat23
   with kcat23 = 24
   EC 3.1.3.16, GO:0004722
72. D75:137_PP2AP_unbinding: D75:137_PP2AP => D75:137 + PP2AP
   rate = Spine * D75_137_PP2AP * koff23
   with koff23 = 40
73. D34:75:137_dephospho_by_PP2AP_on 75: D34:75:137_PP2AP => D34:137 + PP2AP
   rate = Spine * D34_75_137_PP2AP * kcat26
   with kcat26 = 24
   EC 3.1.3.16, GO:0004722
74. D34:75:137_PP2AP_binding: D34:75:137 + PP2AP => D34:75:137_PP2AP
   rate = Spine * D34_75_137 * PP2AP * kon26
   with kon26 = 1.7e+07
   GO:0051721
75. D34:75:137_PP2AP_unbinding: D34:75:137_PP2AP => D34:75:137 + PP2AP
   rate = Spine * D34_75_137_PP2AP * koff26
   with koff26 = 40
76. D34:137_PP2C_binding: D34:137 + PP2C => D34:137_PP2C
   rate = Spine * D34_137 * PP2C * kon20
   with kon20 = 7.5e+06
   GO:0019903
77. D34:137_dephospho_by_PP2C_on_137: D34:137_PP2C => D34 + PP2C
   rate = Spine * D34_137_PP2C * kcat20
   with kcat20 = 3
   EC 3.1.3.16, GO:0004722
78. D34:137_PP2C_unbinding: D34:137_PP2C => D34:137 + PP2C
   rate = Spine * D34_137_PP2C * koff20
   with koff20 = 12
79. D75:137_PP2C_binding: D75:137 + PP2C => D75:137_PP2C
   rate = Spine * D75_137 * PP2C * kon24
   with kon24 = 7.5e+06
   GO:0019903
80. D75:137_dephospho_by_PP2C_137: D75:137_PP2C => D75 + PP2C
   rate = Spine * D75_137_PP2C * kcat24
   with kcat24 = 3
   EC 3.1.3.16, GO:0004722
81. D75:137_PP2C_unbinding: D75:137_PP2C => D75:137 + PP2C
   rate = Spine * D75_137_PP2C * koff24
   with koff24 = 12
82. D34:75:137_PP2C_binding: D34:75:137 + PP2C => D34:75:137_PP2C
   rate = Spine * D34_75_137 * PP2C * kon28
   with kon28 = 7.5e+06
   GO:0019903
83. D34:75:137_dephospho_by_PP2C_on_137: D34:75:137_PP2C => D34:75 + PP2C
   rate = Spine * D34_75_137_PP2C * kcat28
   with kcat28 = 3
   EC 3.1.3.16, GO:0004722
84. D34:75:137_PP2C_unbinding: D34:75:137_PP2C => D34:75:137 + PP2C
   rate = Spine * D34_75_137_PP2C * koff28
   with koff28 = 12
85. CK1P_PP2B_binding: CK1P + PP2B => CK1P_PP2B
   rate = Spine * CK1P * PP2B * kon29
   with kon29 = 3e+07
   GO:0030346
86. CK1P_PP2B_unbinding: CK1P_PP2B => CK1P + PP2B
   rate = Spine * CK1P_PP2B * koff29
   with koff29 = 24
87. CK1P_dephospho_by_PP2B: CK1P_PP2B => CK1 + PP2B
   rate = Spine * CK1P_PP2B * kcat29
   with kcat29 = 6
   EC 3.1.3.16, GO:0033192
88. CK1_phosphorylation: CK1 => CK1P
   rate = Spine * CK1 * kcat30
   with kcat30 = 1
   EC 2.7.11.1
89. PDE_PKA_binding: PDE + PKA => PDE_PKA
   rate = Spine * PDE * PKA * kon31
   with kon31 = 6e+06
   GO:0034236
90. PDE_phospho_by_PKA: PDE_PKA => PDEP + PKA
   rate = Spine * PDE_PKA * kcat31
   with kcat31 = 9
   EC 2.7.11.11, GO:0004691
91. PDE_PKA_unbinding: PDE_PKA => PDE + PKA
   rate = Spine * PDE_PKA * koff31
   with koff31 = 36
92. PDEP_dephospho: PDEP => PDE
   rate = Spine * PDEP * kcat32
   with kcat32 = 0.1
   EC 3.1.3.16
93. PP2A_PKA_binding: PP2A + PKA => PP2A_PKA
   rate = Spine * PP2A * PKA * kon33
   with kon33 = 1e+07
   GO:0034236
94. PP2A_PKA_unbinding: PP2A_PKA => PP2A + PKA
   rate = Spine * PP2A_PKA * koff33
   with koff33 = 16
95. PP2A_phospho_by_PKA: PP2A_PKA => PP2AP + PKA
   rate = Spine * PP2A_PKA * kcat33
   with kcat33 = 4
   EC 2.7.11.11, GO:0004691
96. PP2AP_dephospho: PP2AP => PP2A
   rate = Spine * PP2AP * kcat34
   with kcat34 = 5
   EC 3.1.3.16
97. PP2Binactive_Ca_binding: PP2Binactive + 2 Ca => PP2BinactiveCa2
   rate = Spine * PP2Binactive * Ca * Ca * kon35
   with kon35 = 1e+15
   GO:0005509
98. PP2B_activation: PP2BinactiveCa2 + 2 Ca => PP2B
   rate = Spine * PP2BinactiveCa2 * Ca * Ca * kon36
   with kon36 = 3e+15
   GO:0005509
99. PP2BinactiveCa2_Ca_unbinding: PP2BinactiveCa2 => PP2Binactive + 2 Ca
   rate = Spine * PP2BinactiveCa2 * koff35
   with koff35 = 1
100. PP2B_inactivation: PP2B => PP2BinactiveCa2 + 2 Ca
   rate = Spine * PP2B * koff36
   with koff36 = 1
101. R2C2_cAMP_binding: R2C2 + cAMP => cAMP_R2C2
   rate = Spine * R2C2 * cAMP * kon37
   with kon37 = 5.4e+07
   GO:0034237, GO:0030552
102. cAMP_R2C2_binding_by_cAMP: cAMP_R2C2 + cAMP => cAMP2_R2C2
   rate = Spine * cAMP_R2C2 * cAMP * kon38
   with kon38 = 5.4e+07
   GO:0034237, GO:0030552
103. cAMP2_R2C2_binding_by_cAMP: cAMP2_R2C2 + cAMP => cAMP3_R2C2
   rate = Spine * cAMP2_R2C2 * cAMP * kon39
   with kon39 = 7.5e+07
   GO:0034237, GO:0030552
104. cAMP3_R2C2_binding_by_cAMP: cAMP3_R2C2 + cAMP => cAMP4_R2C2
   rate = Spine * cAMP3_R2C2 * cAMP * kon40
   with kon40 = 7.5e+07
   GO:0034237, GO:0030552
105. cAMP_R2C2_unbinding: cAMP_R2C2 => R2C2 + cAMP
   rate = Spine * cAMP_R2C2 * koff37
   with koff37 = 33
106. cAMP2_R2C2_unbinding: cAMP2_R2C2 => cAMP_R2C2 + cAMP
   rate = Spine * cAMP2_R2C2 * koff38
   with koff38 = 33
107. cAMP3_R2C2_unbinding: cAMP3_R2C2 => cAMP2_R2C2 + cAMP
   rate = Spine * cAMP3_R2C2 * koff39
   with koff39 = 110
108. cAMP4_R2C2_unbinding: cAMP4_R2C2 => cAMP3_R2C2 + cAMP
   rate = Spine * cAMP4_R2C2 * koff40
   with koff40 = 32.5
109. cAMP4_R2C_PKA_binding: cAMP4_R2C + PKA => cAMP4_R2C2
   rate = Spine * cAMP4_R2C * PKA * kon41
   with kon41 = 1.8e+07
   GO:0034236, GO:0034237
110. cAMP4_R2C2_PKA_unbinding: cAMP4_R2C2 => cAMP4_R2C + PKA
   rate = Spine * cAMP4_R2C2 * koff41
   with koff41 = 60
111. cAMP4_R2_PKA_binding: cAMP4_R2 + PKA => cAMP4_R2C
   rate = Spine * cAMP4_R2 * PKA * kon42
   with kon42 = 1.8e+07
   GO:0034236, GO:0034237
112. cAMP4_R2C_PKA_unbinding: cAMP4_R2C => cAMP4_R2 + PKA
   rate = Spine * cAMP4_R2C * kon43
   with kon43 = 60
113. cAMP_PDE_binding: cAMP + PDE => cAMP_PDE
   rate = Spine * cAMP * PDE * kon44
   with kon44 = 2.52e+06
   GO:0030552
114. cAMP_PDE_unbinding: cAMP_PDE => cAMP + PDE
   rate = Spine * cAMP_PDE * koff44
   with koff44 = 40
115. cAMP_PDE_degradation: cAMP_PDE => AMP + PDE
   rate = Spine * cAMP_PDE * kcat44
   with kcat44 = 10
   GO:0006198, GO:0004112
116. cAMP_PDEP_binding: cAMP + PDEP => cAMP_PDEP
   rate = Spine * cAMP * PDEP * kon45
   with kon45 = 5.04e+06
   GO:0030552, GO:0004112
117. cAMP_PDEP_unbinding: cAMP_PDEP => cAMP + PDEP
   rate = Spine * cAMP_PDEP * koff45
   with koff45 = 80
118. cAMP_PDEP_degradation: cAMP_PDEP => AMP + PDEP
   rate = Spine * cAMP_PDEP * kcat45
   with kcat45 = 20
   GO:0006198
119. Ca_in: Empty => Ca
   rate = Spine * k57
   GO:0006816
120. Ca_destroy: Ca => Empty
   rate = Spine * Ca * k58
   with k58 = 1.7

Parameters
k57 (ca_in) = 2.5e-08; cAMP_delay = 400; cAMP_Ca_delay = 50; kon_high = 6.6e-06; spike_duration = 2; spike_interval = 2; kon_low = 2.5e-08

Events
- cAMP_pulse: when time >= cAMP_delay, set cAMP = 6.6e-06
- ca_on1: when time >= cAMP_delay + cAMP_Ca_delay, set k57 = kon_high
- ca_on2: when time >= cAMP_delay + cAMP_Ca_delay + 1 * (spike_duration + spike_interval), set k57 = kon_high
- ca_off: when time >= cAMP_delay + cAMP_Ca_delay + spike_duration, set k57 = kon_low
- Ca_on3: when time >= cAMP_delay + cAMP_Ca_delay + 2 * (spike_duration + spike_interval), set k57 = kon_high
- ca_on4: when time >= cAMP_delay + cAMP_Ca_delay + 3 * (spike_duration + spike_interval), set k57 = kon_high
- ca_on5: when time >= cAMP_delay + cAMP_Ca_delay + 4 * (spike_duration + spike_interval), set k57 = kon_high
- ca_on6: when time >= cAMP_delay + cAMP_Ca_delay + 5 * (spike_duration + spike_interval), set k57 = kon_high
- ca_on7: when time >= cAMP_delay + cAMP_Ca_delay + 6 * (spike_duration + spike_interval), set k57 = kon_high
- ca_on8: when time >= cAMP_delay + cAMP_Ca_delay + 7 * (spike_duration + spike_interval), set k57 = kon_high
- ca_on9: when time >= cAMP_delay + cAMP_Ca_delay + 8 * (spike_duration + spike_interval), set k57 = kon_high
- ca_on10: when time >= cAMP_delay + cAMP_Ca_delay + 9 * (spike_duration + spike_interval), set k57 = kon_high
- ca_off2: when time >= cAMP_delay + cAMP_Ca_delay + spike_duration + 1 * (spike_interval + spike_duration), set k57 = kon_low
- ca_off3: when time >= cAMP_delay + cAMP_Ca_delay + spike_duration + 2 * (spike_interval + spike_duration), set k57 = kon_low
- ca_off4: when time >= cAMP_delay + cAMP_Ca_delay + spike_duration + 3 * (spike_interval + spike_duration), set k57 = kon_low
- ca_off5: when time >= cAMP_delay + cAMP_Ca_delay + spike_duration + 4 * (spike_interval + spike_duration), set k57 = kon_low
- ca_off6: when time >= cAMP_delay + cAMP_Ca_delay + spike_duration + 5 * (spike_interval + spike_duration), set k57 = kon_low
- ca_off7: when time >= cAMP_delay + cAMP_Ca_delay + spike_duration + 6 * (spike_interval + spike_duration), set k57 = kon_low
- ca_off8: when time >= cAMP_delay + cAMP_Ca_delay + spike_duration + 7 * (spike_interval + spike_duration), set k57 = kon_low
- ca_off9: when time >= cAMP_delay + cAMP_Ca_delay + spike_duration + 8 * (spike_interval + spike_duration), set k57 = kon_low
- ca_off10: when time >= cAMP_delay + cAMP_Ca_delay + spike_duration + 9 * (spike_interval + spike_duration), set k57 = kon_low

This is Fernandez2006_ModelA (BioModels BIOMD0000000152).

Organism: Homo sapiens
Publication: PMID 17194217
Annotated as: GO:0035235, GO:0007212

Publication: DARPP-32 is a robust integrator of dopamine and glutamate signals. | Fernandez E, Schiappa R, Girault JA, Le Novère N | PLoS computational biology , 12/ 2006 , Volume 2 , pages: e176 , PubMed ID: 17194217 | EMBL-EBI, Wellcome-Trust Genome Campus, Hinxton, United Kingdom. | Integration of neurotransmitter and neuromodulator signals in the striatum plays a central role in the functions and dysfunctions of the basal ganglia. DARPP-32 is a key actor of this integration in the GABAergic medium-size spiny neurons, in particular in response to dopamine and glutamate. When phosphorylated by cAMP-dependent protein kinase (PKA), DARPP-32 inhibits protein phosphatase-1 (PP1), whereas when phosphorylated by cyclin-dependent kinase 5 (CDK5) it inhibits PKA. DARPP-32 is also regulated by casein kinases and by several protein phosphatases. These complex and intricate regulations make simple predictions of DARPP-32 dynamic behaviour virtually impossible. We used detailed quantitative modelling of the regulation of DARPP-32 phosphorylation to improve our understanding of its function. The models included all the combinations of the three best-characterized phosphorylation sites of DARPP-32, their regulation by kinases and phosphatases, and the regulation of those enzymes by cAMP and Ca(2+) signals. Dynamic simulations allowed us to observe the temporal relationships between cAMP and Ca(2+) signals. We confirmed that the proposed regulation of protein phosphatase-2A (PP2A) by calcium can account for the observed decrease of Threonine 75 phosphorylation upon glutamate receptor activation. DARPP-32 is not simply a switch between PP1-inhibiting and PKA-inhibiting states. Sensitivity analysis showed that CDK5 activity is a major regulator of the response, as previously suggested. Conversely, the strength of the regulation of PP2A by PKA or by calcium had little effect on the PP1-inhibiting function of DARPP-32 in these conditions. The simulations showed that DARPP-32 is not only a robust signal integrator, but that its response also depends on the delay between cAMP and calcium signals affecting the response to the latter. This integration did not depend on the concentration of DARPP-32, while the absolute effect on PP1 varied linearly. In silico mutants showed that Ser137 phosphorylation affects the influence of the delay between dopamine and glutamate, and that constitutive phosphorylation in Ser137 transforms DARPP-32 in a quasi-irreversible switch. This work is a first attempt to better understand the complex interactions between cAMP and Ca(2+) regulation of DARPP-32. Progressive inclusion of additional components should lead to a realistic model of signalling networks underlying the function of striatal neurons.